DDX19A (Homo sapiens): relations recorded in Comparative Toxicogenomics Database

DDX19A is affected by 2,2',4,4'-Tetrabromodiphenyl ether [PMID 31675489]; 2,4-dibromophenyl 2,4,6-tribromophenyl ether [PMID 31675489]; Resveratrol [PMID 23557933]; atrazine [PMID 22378314]; bisphenol A [PMID 31601247, 31675489]; caffeine [PMID 35688186]; cobalt dichloride [PMID 19320972]; decabromodiphenyl ether [PMID 31675489]; doxorubicin [PMID 29803840]; fulvestrant [PMID 31601247]; hydrogen peroxide [PMID 21179406]; ivermectin [PMID 32959892]; perfluorooctanoic acid [PMID 23146750]; piroxicam [PMID 21858171]; ribonucleotide; valproic acid [PMID 23179753, 25979313, 29154799].